Defective SLC5A7 in the neurotransmitter release cycle causes distal hereditary motor neuronopathy 7A (HMN7A)

Organism: Homo sapiens
Source: Reactome R-HSA-5619114

The human SLC5A7 gene encodes a sodium- and chloride-dependent, high affinity choline transporter (CHT) transports choline (Cho) from the extracellular space into neuronal cells. Cho uptake is the rate-limiting step in acetylcholine synthesis, a neurotransmitter released at the neuromuscular junction (NMJ). Defects in SLC5A7 can cause distal hereditary motor neuronopathy 7A (HMN7A; MIM:158580). Distal hereditary motor neuronopathies are a group of neuromuscular disorders caused by selective degeneration of motor neurons in the anterior horn of the spinal cord, without sensory deficit in the posterior horn. The clinical picture consists of a progressive distal muscle wasting and weakness in the legs without clinical sensory loss (Barwick et al. 2012).
Evidence (PubMed): 23141292

Parent pathway: SLC transporter disorders

Steps:

Reaction 1: Defective SLC5A7 does not cotransport Cho, Cl-, Na+ from extracellular region to cytosol
Failed reaction: it does not take place, and no products form. Normal inputs: Cho + Na+ + Cl-
Takes place in: extracellular region
Defective catalyst: SLC5A7 K499Nfs*13 [plasma membrane], lacking its normal choline transmembrane transporter activity
The human SLC5A7 gene encodes a sodium- and chloride-dependent, high affinity choline transporter (CHT)
transports choline (Cho) from the extracellular space into neuronal cells. Cho uptake is the rate-limiting step in acetylcholine synthesis, aneurotransmitter released at the neuromuscular junction (NMJ). Defects in SLC5A7 can cause distal hereditary motor neuronopathy 7A (HMN7A; MIM:158580). Distal hereditary motor neuronopathies are a group of neuromuscular disorders caused by selective degeneration of motor neurons in the anterior horn of the spinal cord, without sensory deficit in the posterior horn. The clinical picture consists of a progressive distal muscle wasting and weakness in the legs without clinical sensory loss (Barwick et al. 2012). The c.1497delG change in the nucleotide sequence of SLC5A7 is predicted to result in a translational frameshift p.Lys499Asnfs*13 which can cause HMN7A (Barwick et al. 2012).
Where:
  Cho = choline
  SLC5A7 K499Nfs*13: with Replacement of residues 499 to 510 by NIYLKVEPCHLN
Evidence (PubMed): 23141292

Members (1): SLC5A7